Regulon: Glycine regulon
Organism: Mycobacterium sp. JLS
Source: RegPrecise 3
Regulator type: RNA regulatory element
Size: 1 genes in 1 operons
Method: comparative genomics reconstruction; positions are relative to the first gene's start codon
Biological process: Glycine metabolism
Effector: Glycine
Regulator family: RF00504
Regulog: Glycine - Mycobacteriaceae

Regulated operons:
- gcvB. Element: TCGCCCGTGTGCGGG... at -267 (score 45.1); CCTCGATGCCTCTGG... at -170 (score 23.8). Genes: gcvB (Mjls_2871): Glycine dehydrogenase [decarboxylating] (glycine cleavage system P protein) (EC 1.4.4.2).
